Glycolysis in Escherichia coli O6:K15:H31 (strain 536 / UPEC)

Class: Carbohydrate degradation

Sub-pathway: D-glyceraldehyde 3-phosphate and glycerone phosphate from D-glucose
Step 2 of 4: Glucose-6-phosphate isomerase, gene pgi (ECP_4243), UniProt Q0TA36, EC 5.3.1.9
  alpha-D-glucose 6-phosphate = beta-D-fructose 6-phosphate [RHEA:11816]
  Location: Cytoplasm
  Function: Catalyzes the reversible isomerization of glucose-6-phosphate to fructose-6-phosphate.
  Evidence for the pathway: by sequence model
Step 3 of 4: ATP-dependent 6-phosphofructokinase isozyme 1, gene pfkA (ECP_4125), UniProt Q0TAE8, EC 2.7.1.11
  beta-D-fructose 6-phosphate + ATP = beta-D-fructose 1,6-bisphosphate + ADP + H(+) [RHEA:16109]
  Cofactors: Mg(2+)
  Regulation: Allosterically activated by ADP and other diphosphonucleosides, and allosterically inhibited by phosphoenolpyruvate.
  Location: Cytoplasm
  Function: Catalyzes the phosphorylation of D-fructose 6-phosphate to fructose 1,6-bisphosphate by ATP, the first committing step of glycolysis.
  Evidence for the pathway: by sequence model

Sub-pathway: D-glyceraldehyde 3-phosphate from glycerone phosphate
Step 1 of 1: Triosephosphate isomerase, gene tpiA (ECP_4128), UniProt Q0TAE5, EC 5.3.1.1
  D-glyceraldehyde 3-phosphate = dihydroxyacetone phosphate [RHEA:18585]
  Location: Cytoplasm
  Function: Involved in the gluconeogenesis. Catalyzes stereospecifically the conversion of dihydroxyacetone phosphate (DHAP) to D-glyceraldehyde-3-phosphate (G3P).
  Evidence for the pathway: by sequence model

Sub-pathway: pyruvate from D-glyceraldehyde 3-phosphate
Step 2 of 5: Phosphoglycerate kinase, gene pgk (ECP_2915), UniProt Q0TDT0, EC 2.7.2.3
  (2R)-3-phosphoglycerate + ATP = (2R)-3-phospho-glyceroyl phosphate + ADP [RHEA:14801]
  Location: Cytoplasm
  Evidence for the pathway: by sequence model
Step 3 of 5: 2,3-bisphosphoglycerate-dependent phosphoglycerate mutase, gene gpmA (ECP_0766), UniProt Q0TJU6, EC 5.4.2.11
  (2R)-2-phosphoglycerate = (2R)-3-phosphoglycerate [RHEA:15901]
  Evidence for the pathway: by sequence model
Step 3 of 5: Probable phosphoglycerate mutase GpmB, gene gpmB (ECP_4781), UniProt Q0T8R6, EC 5.4.2.-
  (2R)-2-phosphoglycerate = (2R)-3-phosphoglycerate [RHEA:15901]
  Evidence for the pathway: by sequence model
Step 3 of 5: 2,3-bisphosphoglycerate-independent phosphoglycerate mutase, gene gpmI (ECP_3713), UniProt Q0TBJ4, EC 5.4.2.12
  (2R)-2-phosphoglycerate = (2R)-3-phosphoglycerate [RHEA:15901]
  Cofactors: Mn(2+)
  Evidence for the pathway: by sequence model
Step 4 of 5: Enolase, gene eno (ECP_2760), UniProt Q0TE80, EC 4.2.1.11
  (2R)-2-phosphoglycerate = phosphoenolpyruvate + H2O [RHEA:10164]
  Cofactors: Mg(2+)
  Location: Cytoplasm. Secreted. Cell surface
  Function: Catalyzes the reversible conversion of 2-phosphoglycerate (2-PG) into phosphoenolpyruvate (PEP). It is essential for the degradation of carbohydrates via glycolysis.
  Evidence for the pathway: by sequence model
